# Receptor-type tyrosine-protein phosphatase delta (gene PTPRD, UniProt P23468, HMDBP08941, locus 9p23-p24.3); also called Protein-tyrosine phosphatase delta, R-PTP-delta

Organism: Homo sapiens
Type: enzyme
EC: 3.1.3.48
Location: Membrane; Single-pass type I membrane protein
General function: Involved in phosphatase activity
Domains: I-set (PF07679), fn3 (PF00041), Y_phosphatase (PF00102)

## Reactions
Protein tyrosine phosphate + Water = protein tyrosine + Phosphate (experimental data)

## Associated metabolites
Phosphate; Water

## Gene Ontology
Biological process: presynaptic membrane assembly; neuron differentiation; heterophilic cell-cell adhesion; positive regulation of dendrite morphogenesis; transmembrane receptor protein tyrosine phosphatase signaling pathway
Cellular component: integral to plasma membrane
Function: phosphatase activity; phosphoprotein phosphatase activity; phosphoric ester hydrolase activity; hydrolase activity; protein tyrosine phosphatase activity; catalytic activity; hydrolase activity, acting on ester bonds
Molecular function: cell adhesion molecule binding; transmembrane receptor protein tyrosine phosphatase activity; receptor binding
Process: protein amino acid dephosphorylation; dephosphorylation; phosphate metabolic process; phosphorus metabolic process; cellular metabolic process; metabolic process

## References
PMID 15164053, PMID 16959974, PMID 14759258, PMID 2170109, PMID 9624153, PMID 7896816